Relations of Homo sapiens MIR527 in Comparative Toxicogenomics Database, through Pathway Commons

MIR527 is affected by Arsenic [PMID 25304211].